MNXR116606: RXN-10954.c

Reaction: myo-inositol (MNXM1105941) + phosphate (MNXM9) = 1D-myo-inositol 6-phosphate (MNXM6056) + H2O (WATER)
Mass and charge balanced.
Compounds:
- myo-inositol (MNXM1105941; chebi:17268), C6H12O6, charge 0, SMILES O[C@H]1[C@H](O)[C@@H](O)[C@H](O)[C@@H](O)[C@H]1O
- phosphate (MNXM9; chebi:43474), HO4P, charge -2, SMILES [H]OP(=O)([O-])[O-]
- 1D-myo-inositol 6-phosphate (MNXM6056; chebi:64841), C6H11O9P, charge -2, SMILES O=P([O-])([O-])O[C@H]1[C@H](O)[C@H](O)[C@H](O)[C@@H](O)[C@@H]1O
- H2O (WATER; mnx:WATER), H2O, charge 0, SMILES [H]O[H]
EC numbers: 3.1.3.25 (inositol-phosphate phosphatase)

The same reaction in each source database:
- MetaCyc RXN-10954: 1D-myo-inositol 6-monophosphate + H2O => myo-inositol + phosphate
- Rhea 44160: 1D-myo-inositol 6-phosphate + H2O = myo-inositol + phosphate
- ModelSEED rxn21254 (RXN-10954.c): H2O + 1D-myo-inositol (6)-monophosphate = Phosphate + L-Inositol
- ModelSEED rxn28167 (RXN-10949.d.araexp.CPD-6702): H2O + 1D-myo-inositol (6)-monophosphate = Phosphate + L-Inositol
